Participants:
- 2-(5Z,8Z,11Z,14Z)-eicosatetraenoyl-sn-glycero-3-phosphoethanolamine [2-arachidonoyl-sn-glycero-3-phosphoethanolamine zwitterion]: CHEBI:76091; formula C25H44NO7P, charge 0; SMILES CCCCC/C=C\C/C=C\C/C=C\C/C=C\CCCC(=O)O[C@H](CO)COP(=O)([O-])OCC[NH3+]
- 2 x O2 [dioxygen]: CHEBI:15379; formula O2, charge 0; SMILES O=O
- 2-(prostaglandin G2)-sn-glycero-3-phosphoethanolamine [2-[(9S,11R)-epidioxy-(15S)-hydroperoxy-(5Z,13E)-prostadienoyl]-sn-glycero-3-phosphoethanolamine zwitterion]: CHEBI:138098; formula C25H44NO11P, charge 0; SMILES CCCCC[C@@H](/C=C/[C@@H]1[C@@H](C/C=C\CCCC(=O)O[C@H](CO)COP(=O)([O-])OCC[NH3+])[C@@H]2C[C@H]1OO2)OO
Reaction SMILES (left to right): CCCCC/C=C\C/C=C\C/C=C\C/C=C\CCCC(=O)O[C@H](CO)COP(=O)([O-])OCC[NH3+].O=O.O=O>>CCCCC[C@@H](/C=C/[C@@H]1[C@@H](C/C=C\CCCC(=O)O[C@H](CO)COP(=O)([O-])OCC[NH3+])[C@@H]2C[C@H]1OO2)OO
Status: approved, chemically balanced.

Enzymes curated in Swiss-Prot (9 proteins, 9 organisms):
- Homo sapiens (Human): PTGS2, Prostaglandin G/H synthase 2 (P35354; physiological direction left-to-right; experimental; PMID:27642067)
- Bos taurus (Bovine): PTGS2, Prostaglandin G/H synthase 2 (O62698; physiological direction left-to-right; by similarity)
- Cavia porcellus (Guinea pig): PTGS2, Prostaglandin G/H synthase 2 (P70682; physiological direction left-to-right; by similarity)
- Equus caballus (Horse): PTGS2, Prostaglandin G/H synthase 2 (O19183; physiological direction left-to-right; by similarity)
- Mus musculus (Mouse): Ptgs2, Prostaglandin G/H synthase 2 (Q05769; physiological direction left-to-right; by similarity)
- Neogale vison (American mink) (Mustela vison): PTGS2, Prostaglandin G/H synthase 2 (O62725; physiological direction left-to-right; by similarity)
- Oryctolagus cuniculus (Rabbit): PTGS2, Prostaglandin G/H synthase 2 (O02768; physiological direction left-to-right; by similarity)
- Ovis aries (Sheep): PTGS2, Prostaglandin G/H synthase 2 (P79208; physiological direction left-to-right; by similarity)
- Rattus norvegicus (Rat): Ptgs2, Prostaglandin G/H synthase 2 (P35355; physiological direction left-to-right; by similarity)

Literature: PMID:27642067

These participants make up RHEA:54204: 2-(5Z,8Z,11Z,14Z)-eicosatetraenoyl-sn-glycero-3-phosphoethanolamine + 2 O2 = 2-(prostaglandin G2)-sn-glycero-3-phosphoethanolamine
